TAS1R3 (Homo sapiens): relations recorded in Comparative Toxicogenomics Database
Pathway Commons computed the links between genes from records about chemicals. Many just mean that two genes share a chemical or a treatment in the cited papers.

TAS1R3 has its state changed by AGL [PMID 24700805, 33992720]; AHR [PMID 8738555, 33992720]; DEK [PMID 28558019, 33992720]; ESR1 [PMID 31520823, 33992720]; FAM66C [PMID 33992720, 34418280]; FGF21 [PMID 15902306, 33992720]; G3BP1 [PMID 33992720, 35945655]; HNF1B [PMID 32623698, 33992720]; IGF1 [PMID 29330302, 33992720]; INS [PMID 3511099, 7956951, 8725009, 8895337, 9589670, 11162573 and 20 more]; KCND2 [PMID 33992720, 34418280]; LPL [PMID 20628023, 33992720]; MIR23B [PMID 33992720, 34418280]; NAT2 [PMID 33992720]; NR0B2 [PMID 22062806, 33992720]; NR1I2 [PMID 24204015, 26616219, 33992720]; NUPR1 [PMID 16822955, 33992720]; PKM [PMID 22574221, 33992720]; PON2 [PMID 16185677, 33992720]; PPARA [PMID 20404010, 33992720]; PPARG [PMID 32623698, 33992720]; RBP4 [PMID 31228551, 33992720]; RETN [PMID 14671216, 33992720]; RNASEL [PMID 24651439, 33992720]; SGK2 [PMID 24204015, 33992720].
TAS1R3 has its state changed by SLC2A1 [PMID 21265952, 23615963, 33992720]; SLC5A1 [PMID 23927891, 33992720]; TNF [PMID 7956951, 20943792, 33992720]; YWHAZ [PMID 33992720, 35945655].
TAS1R3 is affected by Glucose [PMID 33992720]; Resveratrol [PMID 23557933]; aristolochic acid A [PMID 33212167]; aspartame [PMID 33992720]; benzo[a]pyrene [PMID 27901495]; cisplatin [PMID 27392435]; dioxygen [PMID 26516004]; monosodium L-glutamate [PMID 25990784]; neohesperidin dihydrochalcone [PMID 17935609]; neotame [PMID 20173092]; ozone [PMID 35430440]; silicon dioxide [PMID 34973136]; sucralose [PMID 20173092]; sucrose [PMID 20173092]; sunitinib [PMID 31533062].
TAS1R3 is in a complex with TAS1R1; TAS1R2.